NDUFB1 (NADH dehydrogenase (ubiquinone) 1 beta subcomplex, 1, 7kDa)
Signalling relations curated in SPIKE. Organism: Homo sapiens.

Member of: HP subcomplex (complex)
Interacts with: NDUFA5 (IP) [PMID 16189514]; EWSR1 (IP) [PMID 16189514, 16713569]